(E)-4-hydroxynon-2-enal + NADP(+) + H2O = (E)-4-hydroxynon-2-enoate + NADPH + 2 H(+)
Rhea reaction RHEA:59912

Left side:
- (E)-4-hydroxynon-2-enal: CHEBI:58968; formula C9H16O2, charge 0; SMILES CCCCCC(O)/C=C/C=O
- NADP(+) [NADP(3−)]: CHEBI:58349; formula C21H25N7O17P3, charge -3; SMILES NC(=O)c1ccc[n+]([C@@H]2O[C@H](COP(=O)([O-])OP(=O)([O-])OC[C@H]3O[C@@H](n4cnc5c(N)ncnc54)[C@H](OP(=O)([O-])[O-])[C@@H]3O)[C@@H](O)[C@H]2O)c1
- H2O [water]: CHEBI:15377; formula H2O, charge 0; SMILES O
Right side:
- (E)-4-hydroxynon-2-enoate: CHEBI:142920; formula C9H15O3, charge -1; SMILES CCCCCC(O)/C=C/C(=O)[O-]
- NADPH [NADPH(4−)]: CHEBI:57783; formula C21H26N7O17P3, charge -4; SMILES NC(=O)C1=CN([C@@H]2O[C@H](COP(=O)([O-])OP(=O)([O-])OC[C@H]3O[C@@H](n4cnc5c(N)ncnc54)[C@H](OP(=O)([O-])[O-])[C@@H]3O)[C@@H](O)[C@H]2O)C=CC1
- 2 x H(+) [hydron]: CHEBI:15378; formula H, charge 1; SMILES [H+]
Reaction SMILES (left to right): [H]C(=O)/C=C/C(O)CCCCC.NC(=O)C1=CC=C[N+]([C@@H]2O[C@H](COP(=O)([O-])OP(=O)([O-])OC[C@H]3O[C@@H](N4C=NC5=C4N=CN=C5N)[C@H](OP(=O)([O-])[O-])[C@@H]3O)[C@@H](O)[C@H]2O)=C1.[H]O[H]>>CCCCCC(O)/C=C/C(=O)[O-].NC(=O)C1=CN([C@@H]2O[C@H](COP(=O)([O-])OP(=O)([O-])OC[C@H]3O[C@@H](N4C=NC5=C4N=CN=C5N)[C@H](OP(=O)([O-])[O-])[C@@H]3O)[C@@H](O)[C@H]2O)C=CC1.[H+].[H+]
Status: approved, chemically balanced.
Gene Ontology function: GO:0033721 aldehyde dehydrogenase (NADP+) activity
Specific form of: a medium-chain fatty aldehyde + NADP(+) + H2O = a medium-chain fatty acid + NADPH + 2 H(+) (RHEA:80815)

Enzymes curated in Swiss-Prot (9 proteins, 5 organisms):
- Homo sapiens (Human): ALDH3A1, Aldehyde dehydrogenase 3A1 (P30838; physiological direction left-to-right; experimental; PMID:12706498, PMID:12943535); ALDH3B1, Aldehyde dehydrogenase family 3 member B1 (P43353; physiological direction left-to-right; experimental; PMID:17382292)
- Bos taurus (Bovine): ALDH3A1, Aldehyde dehydrogenase 3A1 (P30907; physiological direction left-to-right; by similarity); ALDH3B1, Aldehyde dehydrogenase family 3 member B1 (Q1JPA0; physiological direction left-to-right; by similarity)
- Canis lupus familiaris (Dog) (Canis familiaris): ALDH3A1, Aldehyde dehydrogenase 3A1 (A3RF36; physiological direction left-to-right; by similarity)
- Mus musculus (Mouse): Aldh3a1, Aldehyde dehydrogenase 3A1 (P47739; physiological direction left-to-right; by similarity); Aldh3b1, Aldehyde dehydrogenase family 3 member B1 (Q80VQ0; physiological direction left-to-right; by similarity)
- Rattus norvegicus (Rat): Aldh3a1, Aldehyde dehydrogenase 3A1 (P11883; physiological direction left-to-right; by similarity); Aldh3b1, Aldehyde dehydrogenase family 3 member B1 (Q5XI42; physiological direction left-to-right; by similarity)

Literature: PMID:17382292
